Regulated entity: Laminin-8
Type: complex
Organism: Homo sapiens
Identifier: SIGNOR-C181
Members: LAMB1, LAMC1, LAMA4

Curated causal relations that act on it:
- LAMA4 (Laminin subunit alpha-4) is a component of Laminin-8 (complex).
  Evidence (PMID 10809728): Laminins are a large family of heterotrimeric extracellular matrix glycoproteins that, in addition to having structural roles, take part in the regulation of processes such as cell migration, differentiation, and proliferation. The laminin alpha(4) chain is widely distributed both in adults and during development in tissues such as cardiac, skeletal and smooth muscle fibers, vascular endothelia, lungs, and in peripheral nerves. It can associate with laminin beta(1)/gamma(1) chains to form laminin-8 and with the beta(2)/gamma(1) chains to form laminin-9.
- LAMB1 (Laminin subunit beta-1) is a component of Laminin-8 (complex).
  Evidence (PMID 10809728): Laminins are a large family of heterotrimeric extracellular matrix glycoproteins that, in addition to having structural roles, take part in the regulation of processes such as cell migration, differentiation, and proliferation. The laminin alpha(4) chain is widely distributed both in adults and during development in tissues such as cardiac, skeletal and smooth muscle fibers, vascular endothelia, lungs, and in peripheral nerves. It can associate with laminin beta(1)/gamma(1) chains to form laminin-8 and with the beta(2)/gamma(1) chains to form laminin-9.
- LAMC1 (Laminin subunit gamma-1) is a component of Laminin-8 (complex).
  Evidence (PMID 10809728): Laminins are a large family of heterotrimeric extracellular matrix glycoproteins that, in addition to having structural roles, take part in the regulation of processes such as cell migration, differentiation, and proliferation. The laminin alpha(4) chain is widely distributed both in adults and during development in tissues such as cardiac, skeletal and smooth muscle fibers, vascular endothelia, lungs, and in peripheral nerves. It can associate with laminin beta(1)/gamma(1) chains to form laminin-8 and with the beta(2)/gamma(1) chains to form laminin-9.